A KEGG ortholog group

[Reactions catalysed]
  D-Fructose 1,6-bisphosphate <=> Glycerone phosphate + D-Glyceraldehyde 3-phosphate (R01068)
  beta-D-Fructose 1,6-bisphosphate <=> Glycerone phosphate + D-Glyceraldehyde 3-phosphate (R01070)
  D-Fructose 1-phosphate <=> Glycerone phosphate + D-Glyceraldehyde (R02568)
  Methylglyoxal + D-Fructose 1,6-bisphosphate <=> D-Glyceraldehyde 3-phosphate + 6-Deoxy-5-ketofructose 1-phosphate (R10049)
  Methylglyoxal + D-Fructose 1-phosphate <=> D-Glyceraldehyde + 6-Deoxy-5-ketofructose 1-phosphate (R10050)

[Pathways]
  Glycolysis / Gluconeogenesis (map00010)
  Pentose phosphate pathway (map00030)
  Fructose and mannose metabolism (map00051)
  Phenylalanine, tyrosine and tryptophan biosynthesis (map00400)
  Methane metabolism (map00680)
  Metabolic pathways (map01100)
  Biosynthesis of secondary metabolites (map01110)
  Microbial metabolism in diverse environments (map01120)
  Carbon metabolism (map01200)
  Biosynthesis of amino acids (map01230)

[Modules]
  Glycolysis (Embden-Meyerhof pathway), glucose => pyruvate (M00001)

[Functional classification]
  Enzymes > 2. Transferases > 2.2  Transferring aldehyde or ketonic groups > 2.2.1  Transketolases and transaldolases > 2.2.1.11  6-deoxy-5-ketofructose 1-phosphate synthase
  Enzymes > 4. Lyases > 4.1  Carbon-carbon lyases > 4.1.2  Aldehyde-lyases > 4.1.2.13  fructose-bisphosphate aldolase

Name of this ortholog: fructose-bisphosphate aldolase / 6-deoxy-5-ketofructose 1-phosphate synthase
KEGG ortholog K16305
EC: 4.1.2.13, 2.2.1.11

[Cross-references]
  COG: COG1830
  GO: 0004332

[References]
  White RH and Xu H. Methylglyoxal is an intermediate in the biosynthesis of 6-deoxy-5-ketofructose-1-phosphate: a precursor for aromatic amino acid biosynthesis in Methanocaldococcus jannaschii. Biochemistry 45:12366-79 (2006) doi:10.1021/bi061018a
